A mathematical model (Homo sapiens)

Compartments: serum (size 1) BTO:0001239; liver (size 1) BTO:0000759; gut (size 1) BTO:0000545; peripheral (size 1) GO:0005615

Species
- IL6 [serum]: symbol mwf626e95e_543f_41e4_aad4_c6bf60ab345b; initial 0.000435629; UniProt P05231 IL6
- sgp130 [serum]: symbol mwbbbce920_e8dd_4320_9386_fc94bfb2fc99; initial 3.9; PR:000001868
- sR_IL6_sgp130 [serum]: symbol mw810ff751_fa4e_4143_bd50_169b3e325e1e; initial 0.0874061; UniProt P08887 IL6R; UniProt P05231 IL6; PR:000001868
- CRP [serum]: symbol mw114aa90f_5f5b_4fe8_9406_361c8489b6a1; initial 221.064; UniProt P02741 CRP
- sR [serum]: symbol mw30ae63db_6cd3_4b6f_93ad_3350cd360bcc; initial 4.25351; UniProt P08887 IL6R
- sR_IL6 [serum]: symbol mw03db56ac_8dc6_4931_ae82_fef706d2ee3d; initial 0.00109424; UniProt P08887 IL6R; UniProt P05231 IL6
- Ab [serum]: symbol mwf345ed7a_0622_403c_b816_c8749a2c9ded; initial -9.1171e-26; FMA:62871; CHEBI:52217
- Ab_IL6 [serum]: symbol mw1da111f2_a036_4392_8512_015005bdcbb7; initial -9.13055e-27; UniProt P05231 IL6; FMA:62871
- Ab_sR_IL6 [serum]: symbol mwa2d8dd1c_bb9a_4552_8738_e24671651c1d; initial -1.77881e-26; UniProt P08887 IL6R; UniProt P05231 IL6; FMA:62871
- CRP Suppression (%): symbol CRP_Suppression___; in serum; initial 0; fixed; UniProt P02741 CRP
- gp130 [liver]: symbol mw80848184_e2dd_47ce_86d7_7a21479342bd; initial 0.388959; PR:000001868
- R_IL6_gp130 [liver]: symbol mwd2d9d93a_3bd1_4f17_bac1_baba9ef2d55a; initial 6.59936e-05; UniProt P05231 IL6; UniProt P08887 IL6R; PR:000001868
- sR_IL6 [liver]: symbol mw4638f126_8cb8_4021_ab41_6ae195743ba0; initial 0.000976165; UniProt P08887 IL6R; UniProt P05231 IL6
- R: symbol mw10315fa3_6f13_4618_bda8_a8694bd3c374; in liver; initial 0.438236; UniProt P08887 IL6R. nM 4500 copies per cell on rat hepatocytes. Assuming same volume as HepG2 (2.8pL) gives 0.27 nM concentration.
- IL6 [liver]: symbol mw0adf3eb4_a196_4c48_b10d_4e9e9faaf9e1; initial 0.000725666; UniProt P05231 IL6
- R_IL6: symbol mw7d86cc23_a1af_44c3_bdb9_71e9b1bb2a83; in liver; initial 1.60037e-05; UniProt P08887 IL6R; UniProt P05231 IL6
- Ractive [liver]: symbol mw0eb6c959_d408_45a0_a450_928b8c5876bb; initial 0.765416; UniProt P05231 IL6; UniProt P08887 IL6R; PR:000001868
- STAT3 [liver]: symbol mw42054cd7_17af_46da_970c_7f99151906ad; initial 0.777537; PR:000002089
- pSTAT3 [liver]: symbol mw39c2e431_fdc3_4964_be29_6ca856620b1b; initial 9.22246; PR:000002089
- CRP [liver]: symbol mwd5313618_89eb_4c8c_bc82_66f10f966349; initial 158.326; fixed; UniProt P02741 CRP
- sR [liver]: symbol mw2e464cf3_a09c_4b7c_9f3c_06720016a48e; initial 6.08705; UniProt P08887 IL6R
- CRPExtracellular: symbol mw36ea78c1_ed71_4def_96d3_857a442d7195; in liver; initial 409.775; UniProt P02741 CRP
- sgp130 [liver]: symbol mw147d30ec_478e_4090_b496_128a131d29eb; initial 5.5897; PR:000001868
- sR_IL6_sgp130 [liver]: symbol mwab41493c_6349_45f1_a226_3030cfed0e06; initial 0.116344; UniProt P08887 IL6R; UniProt P05231 IL6; PR:000001868
- Ab_sR_IL6 [liver]: symbol mw1d9426a3_e1e9_49e0_ad77_eb6833be398a; initial -1.23689e-26; UniProt P05231 IL6; UniProt P08887 IL6R; FMA:62871
- Ab_IL6 [liver]: symbol mwf405687b_7401_44ec_a0d6_4a2b35c13e8a; initial -4.75609e-27; UniProt P05231 IL6; FMA:62871
- Ab [liver]: symbol mw3667a5e1_02c9_44a0_acb4_b0431faa822d; initial -5.96394e-26
- sR_IL6 [gut]: symbol mw7becb5fe_8da8_4285_a821_0d77ad811b62; initial 0.00130682; UniProt P05231 IL6; UniProt P08887 IL6R
- gp130 [gut]: symbol mw8c9107e6_f51d_442d_b2dc_2bfdbb8482ca; initial 0.374963; PR:000001868
- R_IL6_gp130 [gut]: symbol mw824bc3d4_1ac3_4912_9b51_8f14ff1c96b9; initial 8.4489e-05; UniProt P05231 IL6; UniProt P08887 IL6R; PR:000001868
- Ractive [gut]: symbol mw6cce2109_0e32_4dd9_98ec_41173e8ef07d; initial 0.980273; UniProt P05231 IL6; UniProt P08887 IL6R; PR:000001868
- STAT3 [gut]: symbol mw2b255f94_8018_4b99_bde8_918eeac45446; initial 0.610636; PR:000002089
- pSTAT3 [gut]: symbol mw48867e93_f170_44e8_ac7a_185b23e1bf3b; initial 9.38936; PR:000002089
- geneProduct: symbol mw0083d743_836f_4238_a17f_4602193d5bc0; in gut; initial 159.804; fixed
- sR [gut]: symbol mwd31f52cc_04e7_40e0_885f_c7b2d9e62215; initial 6.06411; UniProt P08887 IL6R
- IL6 [gut]: symbol mw2c9b0499_3325_4394_8af3_bbf653a944a0; initial 0.0093482; UniProt P05231 IL6
- sgp130 [gut]: symbol mwd65b5b39_dc1b_4e77_a999_67277a880e5e; initial 5.56974; PR:000001868
- sR_IL6_sgp130 [gut]: symbol mw6335d5d7_c7b0_4bc0_b883_f7ee4915c2c3; initial 0.136304; UniProt P05231 IL6; UniProt P08887 IL6R; PR:000001868
- Ab [gut]: symbol mwf7796221_1fea_4274_a93e_c00adbf5778c; initial -2.04215e-27; FMA:62871
- Ab_IL6 [gut]: symbol mw5d764bb8_5693_4ac8_9557_f65992cc5eb0; initial -4.59593e-27; UniProt P05231 IL6; FMA:62871
- Ab_sR_IL6 [gut]: symbol mw2f3d48e0_c9c4_4a0e_aca3_9241eb573296; initial -7.6275e-27; UniProt P05231 IL6; UniProt P08887 IL6R; FMA:62871
- Ab [peripheral]: symbol mwbc2f5464_81e5_43fd_8b39_f5a2756af72f; initial -1.43947e-26; FMA:62871

Reactions
1. reaction_1: sR [serum] + IL6 [serum] <=> sR_IL6 [serum]
   modifiers: sR_IL6 [serum], sR [serum], IL6 [serum]
   rate = mw53ffe9e6_beef_45c4_90a5_a79197ed506e * Function_for_reaction_1(kRLOff, kRLOn, mw03db56ac_8dc6_4931_ae82_fef706d2ee3d, mw30ae63db_6cd3_4b6f_93ad_3350cd360bcc, mw53ffe9e6_beef_45c4_90a5_a79197ed506e, mwf626e95e_543f_41e4_aad4_c6bf60ab345b)
2. reaction_2: sR_IL6 [serum] + sgp130 [serum] <=> sR_IL6_sgp130 [serum]
   modifiers: sR_IL6 [serum], sR_IL6_sgp130 [serum], sgp130 [serum]
   rate = mw53ffe9e6_beef_45c4_90a5_a79197ed506e * Function_for_reaction_2(kgp130Off, kgp130On, mw03db56ac_8dc6_4931_ae82_fef706d2ee3d, mw53ffe9e6_beef_45c4_90a5_a79197ed506e, mw810ff751_fa4e_4143_bd50_169b3e325e1e, mwbbbce920_e8dd_4320_9386_fc94bfb2fc99)
3. reaction_3: (nothing) => IL6 [serum]
   rate = mw53ffe9e6_beef_45c4_90a5_a79197ed506e * Function_for_reaction_3(kIL6Synth, mw53ffe9e6_beef_45c4_90a5_a79197ed506e)
4. reaction_4: IL6 [serum] => (nothing)
   modifier: IL6 [serum]
   rate = mw53ffe9e6_beef_45c4_90a5_a79197ed506e * Function_for_reaction_4(kIL6Decay, mw53ffe9e6_beef_45c4_90a5_a79197ed506e, mwf626e95e_543f_41e4_aad4_c6bf60ab345b)
5. reaction_5: CRP [serum] => (nothing)
   modifier: CRP [serum]
   rate = mw53ffe9e6_beef_45c4_90a5_a79197ed506e * Function_for_reaction_5(kCRPDecay, mw114aa90f_5f5b_4fe8_9406_361c8489b6a1, mw53ffe9e6_beef_45c4_90a5_a79197ed506e)
6. reaction_6: sR_IL6 [liver] + gp130 [liver] <=> R_IL6_gp130 [liver]
   modifiers: sR_IL6 [liver], gp130 [liver], R_IL6_gp130 [liver]
   rate = mw88ca8d9a_f5cf_41bf_9d9d_fc48f6e1a19e * Function_for_reaction_6(kgp130Off, kgp130On, mw4638f126_8cb8_4021_ab41_6ae195743ba0, mw80848184_e2dd_47ce_86d7_7a21479342bd, mw88ca8d9a_f5cf_41bf_9d9d_fc48f6e1a19e, mwd2d9d93a_3bd1_4f17_bac1_baba9ef2d55a)
7. reaction_7: R + IL6 [liver] <=> R_IL6
   modifiers: IL6 [liver], R, R_IL6
   rate = mw88ca8d9a_f5cf_41bf_9d9d_fc48f6e1a19e * Function_for_reaction_7(kRLOff, kRLOn, mw0adf3eb4_a196_4c48_b10d_4e9e9faaf9e1, mw10315fa3_6f13_4618_bda8_a8694bd3c374, mw7d86cc23_a1af_44c3_bdb9_71e9b1bb2a83, mw88ca8d9a_f5cf_41bf_9d9d_fc48f6e1a19e)
8. reaction_8: R_IL6 + gp130 [liver] <=> R_IL6_gp130 [liver]
   modifiers: R_IL6, gp130 [liver], R_IL6_gp130 [liver]
   rate = mw88ca8d9a_f5cf_41bf_9d9d_fc48f6e1a19e * Function_for_reaction_8(kgp130Off, kgp130On, mw7d86cc23_a1af_44c3_bdb9_71e9b1bb2a83, mw80848184_e2dd_47ce_86d7_7a21479342bd, mw88ca8d9a_f5cf_41bf_9d9d_fc48f6e1a19e, mwd2d9d93a_3bd1_4f17_bac1_baba9ef2d55a)
9. reaction_16: R_IL6_gp130 [liver] => Ractive [liver]
   modifier: R_IL6_gp130 [liver]
   rate = mw88ca8d9a_f5cf_41bf_9d9d_fc48f6e1a19e * Function_for_reaction_16(kRAct, mw88ca8d9a_f5cf_41bf_9d9d_fc48f6e1a19e, mwd2d9d93a_3bd1_4f17_bac1_baba9ef2d55a)
10. reaction_9: STAT3 [liver] + Ractive [liver] => pSTAT3 [liver] + Ractive [liver]
   modifiers: Ractive [liver], STAT3 [liver]
   rate = mw88ca8d9a_f5cf_41bf_9d9d_fc48f6e1a19e * Function_for_reaction_9(mw0eb6c959_d408_45a0_a450_928b8c5876bb, mw42054cd7_17af_46da_970c_7f99151906ad, mw88ca8d9a_f5cf_41bf_9d9d_fc48f6e1a19e, mw9442cd0e_4d7c_4ba6_a695_f84919bdf569, mwe8fc1900_f07d_468b_b5c8_15400a583c3d)
11. reaction_10: pSTAT3 [liver] => STAT3 [liver]
   modifier: pSTAT3 [liver]
   rate = mw88ca8d9a_f5cf_41bf_9d9d_fc48f6e1a19e * Function_for_reaction_10(mw39c2e431_fdc3_4964_be29_6ca856620b1b, mw88ca8d9a_f5cf_41bf_9d9d_fc48f6e1a19e, mwd36b0261_2480_4cab_9222_2cf8fb0e65dc, mwfd291862_195f_4979_94b5_b4e5ae1b7d52)
12. reaction_15: R => (nothing)
   modifier: R
   rate = mw88ca8d9a_f5cf_41bf_9d9d_fc48f6e1a19e * Function_for_reaction_15(kRdeg, mw10315fa3_6f13_4618_bda8_a8694bd3c374, mw88ca8d9a_f5cf_41bf_9d9d_fc48f6e1a19e)
13. reaction_11: R_IL6 => (nothing)
   modifier: R_IL6
   rate = mw88ca8d9a_f5cf_41bf_9d9d_fc48f6e1a19e * Function_for_reaction_11(kRint, mw7d86cc23_a1af_44c3_bdb9_71e9b1bb2a83, mw88ca8d9a_f5cf_41bf_9d9d_fc48f6e1a19e)
14. reaction_12: R_IL6_gp130 [liver] => (nothing)
   modifier: R_IL6_gp130 [liver]
   rate = mw88ca8d9a_f5cf_41bf_9d9d_fc48f6e1a19e * Function_for_reaction_12(kRint, mw88ca8d9a_f5cf_41bf_9d9d_fc48f6e1a19e, mwd2d9d93a_3bd1_4f17_bac1_baba9ef2d55a)
15. reaction_13: Ractive [liver] => (nothing)
   modifier: Ractive [liver]
   rate = mw88ca8d9a_f5cf_41bf_9d9d_fc48f6e1a19e * Function_for_reaction_13(mw0eb6c959_d408_45a0_a450_928b8c5876bb, mw88ca8d9a_f5cf_41bf_9d9d_fc48f6e1a19e, mwf44f7f27_5bb1_4c7f_8964_560fa5e1743a)
16. reaction_14: (nothing) => R
   rate = mw88ca8d9a_f5cf_41bf_9d9d_fc48f6e1a19e * Function_for_reaction_14(kRsynth, mw88ca8d9a_f5cf_41bf_9d9d_fc48f6e1a19e)
17. reaction_41: sR_IL6 [gut] + gp130 [gut] <=> R_IL6_gp130 [gut]
   modifiers: sR_IL6 [gut], R_IL6_gp130 [gut], gp130 [gut]
   rate = mwe9501423_9fb4_494b_b5b6_288f3fcb17b5 * Function_for_reaction_41(kgp130Off, kgp130On, mw7becb5fe_8da8_4285_a821_0d77ad811b62, mw824bc3d4_1ac3_4912_9b51_8f14ff1c96b9, mw8c9107e6_f51d_442d_b2dc_2bfdbb8482ca, mwe9501423_9fb4_494b_b5b6_288f3fcb17b5)
18. reaction_46: R_IL6_gp130 [gut] => Ractive [gut]
   modifier: R_IL6_gp130 [gut]
   rate = mwe9501423_9fb4_494b_b5b6_288f3fcb17b5 * Function_for_reaction_46(kRAct, mw824bc3d4_1ac3_4912_9b51_8f14ff1c96b9, mwe9501423_9fb4_494b_b5b6_288f3fcb17b5)
19. reaction_42: STAT3 [gut] + Ractive [gut] => pSTAT3 [gut] + Ractive [gut]
   modifiers: STAT3 [gut], Ractive [gut]
   rate = mwe9501423_9fb4_494b_b5b6_288f3fcb17b5 * Function_for_reaction_42(mw2b255f94_8018_4b99_bde8_918eeac45446, mw6cce2109_0e32_4dd9_98ec_41173e8ef07d, mw9442cd0e_4d7c_4ba6_a695_f84919bdf569, mwe8fc1900_f07d_468b_b5c8_15400a583c3d, mwe9501423_9fb4_494b_b5b6_288f3fcb17b5)
20. reaction_43: pSTAT3 [gut] => STAT3 [gut]
   modifier: pSTAT3 [gut]
   rate = mwe9501423_9fb4_494b_b5b6_288f3fcb17b5 * Function_for_reaction_43(mw48867e93_f170_44e8_ac7a_185b23e1bf3b, mwd36b0261_2480_4cab_9222_2cf8fb0e65dc, mwe9501423_9fb4_494b_b5b6_288f3fcb17b5, mwfd291862_195f_4979_94b5_b4e5ae1b7d52)
21. reaction_44: R_IL6_gp130 [gut] => (nothing)
   modifier: R_IL6_gp130 [gut]
   rate = mwe9501423_9fb4_494b_b5b6_288f3fcb17b5 * Function_for_reaction_44(kRint, mw824bc3d4_1ac3_4912_9b51_8f14ff1c96b9, mwe9501423_9fb4_494b_b5b6_288f3fcb17b5)
22. reaction_45: Ractive [gut] => (nothing)
   modifier: Ractive [gut]
   rate = mwe9501423_9fb4_494b_b5b6_288f3fcb17b5 * Function_for_reaction_45(mw6cce2109_0e32_4dd9_98ec_41173e8ef07d, mwe9501423_9fb4_494b_b5b6_288f3fcb17b5, mwf44f7f27_5bb1_4c7f_8964_560fa5e1743a)
23. mwb675e13a_26c0_4b18_a8c3_0f5a62090ba4: Ractive [liver] => R_IL6_gp130 [liver]
   modifier: Ractive [liver]
   rate = mw88ca8d9a_f5cf_41bf_9d9d_fc48f6e1a19e * Function_for_mwb675e13a_26c0_4b18_a8c3_0f5a62090ba4(mw0eb6c959_d408_45a0_a450_928b8c5876bb, mw1667a8e0_9d20_4e59_ba51_596148aba787, mw88ca8d9a_f5cf_41bf_9d9d_fc48f6e1a19e, mwfcf06900_5f2f_4bb3_bb1f_12023612b8a8)
24. mw64df7c9e_35da_4c7f_be56_c5dabfb060b6: Ractive [gut] => R_IL6_gp130 [gut]
   modifier: Ractive [gut]
   rate = mwe9501423_9fb4_494b_b5b6_288f3fcb17b5 * Function_for_mw64df7c9e_35da_4c7f_be56_c5dabfb060b6(mw1667a8e0_9d20_4e59_ba51_596148aba787, mw6cce2109_0e32_4dd9_98ec_41173e8ef07d, mwe9501423_9fb4_494b_b5b6_288f3fcb17b5, mwfcf06900_5f2f_4bb3_bb1f_12023612b8a8)
25. mw391f3b8e_5649_4851_b2e2_782cb3e015b6: (nothing) => gp130 [liver]
   rate = mw88ca8d9a_f5cf_41bf_9d9d_fc48f6e1a19e * Function_for_mw391f3b8e_5649_4851_b2e2_782cb3e015b6(kRsynth, mw88ca8d9a_f5cf_41bf_9d9d_fc48f6e1a19e)
26. mw4a00a3a4_778f_4952_8100_2dc3cc2b7046: gp130 [liver] => (nothing)
   modifier: gp130 [liver]
   rate = mw88ca8d9a_f5cf_41bf_9d9d_fc48f6e1a19e * Function_for_mw4a00a3a4_778f_4952_8100_2dc3cc2b7046(kRdeg, mw80848184_e2dd_47ce_86d7_7a21479342bd, mw88ca8d9a_f5cf_41bf_9d9d_fc48f6e1a19e)
27. mw6db30657_4e56_4c3a_8575_9c67393dde4f: (nothing) => gp130 [gut]
   rate = mwe9501423_9fb4_494b_b5b6_288f3fcb17b5 * Function_for_mw6db30657_4e56_4c3a_8575_9c67393dde4f(kRsynth, mwe9501423_9fb4_494b_b5b6_288f3fcb17b5)
28. mw6f470e13_f0e4_4294_83d8_59dd5670d10c: gp130 [gut] => (nothing)
   modifier: gp130 [gut]
   rate = mwe9501423_9fb4_494b_b5b6_288f3fcb17b5 * Function_for_mw6f470e13_f0e4_4294_83d8_59dd5670d10c(kRdeg, mw8c9107e6_f51d_442d_b2dc_2bfdbb8482ca, mwe9501423_9fb4_494b_b5b6_288f3fcb17b5)
29. mwfb35eca9_7afc_4ba8_a46c_738cab57eb9f: sR [serum] <=> sR [gut]
   modifiers: sR [serum], sR [gut]
   rate = mwc67e1333_079a_4bea_9b4f_0a1b15ddd7bb * mw30ae63db_6cd3_4b6f_93ad_3350cd360bcc - mwce10678d_8197_408c_ad47_1daec8104cd8 * mwd31f52cc_04e7_40e0_885f_c7b2d9e62215
30. mw61d2af92_6da5_41ce_b90e_aa6f430e6ba1: IL6 [serum] <=> IL6 [gut]
   modifiers: IL6 [serum], IL6 [gut]
   rate = mwc67e1333_079a_4bea_9b4f_0a1b15ddd7bb * mwf626e95e_543f_41e4_aad4_c6bf60ab345b - mwce10678d_8197_408c_ad47_1daec8104cd8 * mw2c9b0499_3325_4394_8af3_bbf653a944a0
31. mw4c099d5c_200f_474e_8ec1_59e9223a8afd: sR [gut] + IL6 [gut] <=> sR_IL6 [gut]
   modifiers: IL6 [gut], sR_IL6 [gut], sR [gut]
   rate = mwe9501423_9fb4_494b_b5b6_288f3fcb17b5 * Function_for_mw4c099d5c_200f_474e_8ec1_59e9223a8afd(kRLOff, kRLOn, mw2c9b0499_3325_4394_8af3_bbf653a944a0, mw7becb5fe_8da8_4285_a821_0d77ad811b62, mwd31f52cc_04e7_40e0_885f_c7b2d9e62215, mwe9501423_9fb4_494b_b5b6_288f3fcb17b5)
32. mwbe8567ce_3349_4442_8b12_53cd9bc168e7: sR_IL6 [serum] <=> sR_IL6 [gut]
   modifiers: sR_IL6 [serum], sR_IL6 [gut]
   rate = mwc67e1333_079a_4bea_9b4f_0a1b15ddd7bb * mw03db56ac_8dc6_4931_ae82_fef706d2ee3d - mwce10678d_8197_408c_ad47_1daec8104cd8 * mw7becb5fe_8da8_4285_a821_0d77ad811b62
33. mw12a9fa7e_a273_4c1e_b970_ed33f3a9a705: sR [serum] <=> sR [liver]
   modifiers: sR [serum], sR [liver]
   rate = mwc67e1333_079a_4bea_9b4f_0a1b15ddd7bb * mw30ae63db_6cd3_4b6f_93ad_3350cd360bcc - mwce10678d_8197_408c_ad47_1daec8104cd8 * mw2e464cf3_a09c_4b7c_9f3c_06720016a48e
34. mw1046000b_e1e8_4f6f_82a1_532d2aa793bb: IL6 [serum] <=> IL6 [liver]
   modifiers: IL6 [serum], IL6 [liver]
   rate = mwc67e1333_079a_4bea_9b4f_0a1b15ddd7bb * mwf626e95e_543f_41e4_aad4_c6bf60ab345b - mwce10678d_8197_408c_ad47_1daec8104cd8 * mw0adf3eb4_a196_4c48_b10d_4e9e9faaf9e1
35. mw8e8b65a8_6830_4091_9a40_19645e8fe554: sR_IL6 [serum] <=> sR_IL6 [liver]
   modifiers: sR_IL6 [serum], sR_IL6 [liver]
   rate = mwc67e1333_079a_4bea_9b4f_0a1b15ddd7bb * mw03db56ac_8dc6_4931_ae82_fef706d2ee3d - mwce10678d_8197_408c_ad47_1daec8104cd8 * mw4638f126_8cb8_4021_ab41_6ae195743ba0
36. mwa812f08f_1035_42bd_82d2_72d691308f88: sR [liver] + IL6 [liver] <=> sR_IL6 [liver]
   modifiers: IL6 [liver], sR [liver], sR_IL6 [liver]
   rate = mw88ca8d9a_f5cf_41bf_9d9d_fc48f6e1a19e * Function_for_mwa812f08f_1035_42bd_82d2_72d691308f88(kRLOff, kRLOn, mw0adf3eb4_a196_4c48_b10d_4e9e9faaf9e1, mw2e464cf3_a09c_4b7c_9f3c_06720016a48e, mw4638f126_8cb8_4021_ab41_6ae195743ba0, mw88ca8d9a_f5cf_41bf_9d9d_fc48f6e1a19e)
37. mwab0012ac_e5f2_4904_9893_820fd210402e: CRP [liver] => CRPExtracellular
   modifier: CRP [liver]
   rate = mw88ca8d9a_f5cf_41bf_9d9d_fc48f6e1a19e * Function_for_mwab0012ac_e5f2_4904_9893_820fd210402e(mw862f1480_c60c_4863_a565_b2c1c77e238e, mw88ca8d9a_f5cf_41bf_9d9d_fc48f6e1a19e, mwd5313618_89eb_4c8c_bc82_66f10f966349)
38. mwcdc24bd4_d9e4_47fe_8300_d222d853111c: CRP [serum] <=> CRPExtracellular
   modifiers: CRP [serum], CRPExtracellular
   rate = mwc67e1333_079a_4bea_9b4f_0a1b15ddd7bb * mw114aa90f_5f5b_4fe8_9406_361c8489b6a1 - mwce10678d_8197_408c_ad47_1daec8104cd8 * mw36ea78c1_ed71_4def_96d3_857a442d7195
39. mwff2ebcf1_dcf1_47b9_9cac_7306fc6f7f76: (nothing) => CRP [serum]
   rate = mw53ffe9e6_beef_45c4_90a5_a79197ed506e * Function_for_mwff2ebcf1_dcf1_47b9_9cac_7306fc6f7f76(mw53ffe9e6_beef_45c4_90a5_a79197ed506e, mw65c85954_5ca0_4df2_9e22_ff2aa3fbe3f1)
40. mw1c5a5ff7_5130_490f_a740_6a744ccf8a94: sgp130 [serum] <=> sgp130 [gut]
   modifiers: sgp130 [serum], sgp130 [gut]
   rate = mwc67e1333_079a_4bea_9b4f_0a1b15ddd7bb * mwbbbce920_e8dd_4320_9386_fc94bfb2fc99 - mwce10678d_8197_408c_ad47_1daec8104cd8 * mwd65b5b39_dc1b_4e77_a999_67277a880e5e
41. mw7b56053c_7256_4703_a8c3_4fd46b2c23d0: sgp130 [serum] <=> sgp130 [liver]
   modifiers: sgp130 [serum], sgp130 [liver]
   rate = mwc67e1333_079a_4bea_9b4f_0a1b15ddd7bb * mwbbbce920_e8dd_4320_9386_fc94bfb2fc99 - mwce10678d_8197_408c_ad47_1daec8104cd8 * mw147d30ec_478e_4090_b496_128a131d29eb
42. mw8be158f1_ea81_45bf_80d4_6e31cd83fe6c: sgp130 [gut] + sR_IL6 [gut] <=> sR_IL6_sgp130 [gut]
   modifiers: sR_IL6_sgp130 [gut], sR_IL6 [gut], sgp130 [gut]
   rate = mwe9501423_9fb4_494b_b5b6_288f3fcb17b5 * Function_for_mw8be158f1_ea81_45bf_80d4_6e31cd83fe6c(kgp130Off, kgp130On, mw6335d5d7_c7b0_4bc0_b883_f7ee4915c2c3, mw7becb5fe_8da8_4285_a821_0d77ad811b62, mwd65b5b39_dc1b_4e77_a999_67277a880e5e, mwe9501423_9fb4_494b_b5b6_288f3fcb17b5)
43. mwd77df15b_fed7_41a8_a3d6_b0f6c590c5f6: sR_IL6 [liver] + sgp130 [liver] <=> sR_IL6_sgp130 [liver]
   modifiers: sgp130 [liver], sR_IL6 [liver], sR_IL6_sgp130 [liver]
   rate = mw88ca8d9a_f5cf_41bf_9d9d_fc48f6e1a19e * Function_for_mwd77df15b_fed7_41a8_a3d6_b0f6c590c5f6(kgp130Off, kgp130On, mw147d30ec_478e_4090_b496_128a131d29eb, mw4638f126_8cb8_4021_ab41_6ae195743ba0, mw88ca8d9a_f5cf_41bf_9d9d_fc48f6e1a19e, mwab41493c_6349_45f1_a226_3030cfed0e06)
44. mw01babcdf_0f03_46b0_81b1_201cc846e361: sR_IL6_sgp130 [serum] <=> sR_IL6_sgp130 [gut]
   modifiers: sR_IL6_sgp130 [serum], sR_IL6_sgp130 [gut]
   rate = mwc67e1333_079a_4bea_9b4f_0a1b15ddd7bb * mw810ff751_fa4e_4143_bd50_169b3e325e1e - mwce10678d_8197_408c_ad47_1daec8104cd8 * mw6335d5d7_c7b0_4bc0_b883_f7ee4915c2c3
45. mwae5dbb44_7de5_46ab_8c20_ac4f8956b0f0: sR_IL6_sgp130 [serum] <=> sR_IL6_sgp130 [liver]
   modifiers: sR_IL6_sgp130 [serum], sR_IL6_sgp130 [liver]
   rate = mwc67e1333_079a_4bea_9b4f_0a1b15ddd7bb * mw810ff751_fa4e_4143_bd50_169b3e325e1e - mwce10678d_8197_408c_ad47_1daec8104cd8 * mwab41493c_6349_45f1_a226_3030cfed0e06
46. mw432fde6e_59ab_47f0_9fb1_086433a602e3: (nothing) => sR [serum]
   rate = mw53ffe9e6_beef_45c4_90a5_a79197ed506e * Function_for_mw432fde6e_59ab_47f0_9fb1_086433a602e3(mw53ffe9e6_beef_45c4_90a5_a79197ed506e, mwc4c58db7_5535_4590_aaa5_bbc8ed53cdab)
47. mw41c27823_d7ee_4554_9eac_3d5beec8e854: sR [serum] => (nothing)
   modifier: sR [serum]
   rate = mw53ffe9e6_beef_45c4_90a5_a79197ed506e * Function_for_mw41c27823_d7ee_4554_9eac_3d5beec8e854(mw30ae63db_6cd3_4b6f_93ad_3350cd360bcc, mw53ffe9e6_beef_45c4_90a5_a79197ed506e, mw88a75379_f9a1_4acc_baeb_94c32bb736a5)
48. mw50c6744c_e883_4612_8663_e38750cbad1b: (nothing) => sgp130 [serum]
   rate = mw53ffe9e6_beef_45c4_90a5_a79197ed506e * Function_for_mw50c6744c_e883_4612_8663_e38750cbad1b(mw1f41474c_c399_4a60_a53a_9926dd092e8d, mw53ffe9e6_beef_45c4_90a5_a79197ed506e)
49. mwb6a99eb5_ea4c_4733_98dd_1daf5ec6b0db: sgp130 [serum] => (nothing)
   modifier: sgp130 [serum]
   rate = mw53ffe9e6_beef_45c4_90a5_a79197ed506e * Function_for_mwb6a99eb5_ea4c_4733_98dd_1daf5ec6b0db(mw53ffe9e6_beef_45c4_90a5_a79197ed506e, mwbbbce920_e8dd_4320_9386_fc94bfb2fc99, mwbcb5a310_9b67_405e_89ec_43d25e8cc93d)
50. mw1ce0c484_681f_4d85_8ffe_392d0c100cfa: (nothing) => IL6 [gut]
   rate = mwe9501423_9fb4_494b_b5b6_288f3fcb17b5 * Function_for_mw1ce0c484_681f_4d85_8ffe_392d0c100cfa(mwa8d72918_f6c2_4d81_bf3b_fc2b464d5e69, mwe9501423_9fb4_494b_b5b6_288f3fcb17b5)
51. mwf913ea0b_785a_4701_ac91_b18ab5dd5a89: IL6 [gut] => (nothing)
   modifier: IL6 [gut]
   rate = mwe9501423_9fb4_494b_b5b6_288f3fcb17b5 * Function_for_mwf913ea0b_785a_4701_ac91_b18ab5dd5a89(mw06241335_b5f2_47ed_bdcc_ef77b68a2b98, mw2c9b0499_3325_4394_8af3_bbf653a944a0, mwe9501423_9fb4_494b_b5b6_288f3fcb17b5)
52. mw71d90b81_8211_4039_8807_12a7fe03206c: CRP [serum] => sR [serum] + CRP [serum]
   modifier: CRP [serum]
   rate = mw53ffe9e6_beef_45c4_90a5_a79197ed506e * Function_for_mw71d90b81_8211_4039_8807_12a7fe03206c(mw114aa90f_5f5b_4fe8_9406_361c8489b6a1, mw53ffe9e6_beef_45c4_90a5_a79197ed506e, mw5832a2dc_ee18_44df_aa59_ccb21cb74df2)
53. mwdf4ba845_7271_4ada_b43f_fdac83df3b5c: Ab [serum] <=> Ab [peripheral]
   modifiers: Ab [serum], Ab [peripheral]
   rate = mwf67caf9d_2f4b_4986_abf2_e6090bbb72ce * mwf345ed7a_0622_403c_b816_c8749a2c9ded - mw4aea26f6_8860_414c_97f5_40d325196f2e * mwbc2f5464_81e5_43fd_8b39_f5a2756af72f
54. mwb1879013_5fcd_490c_8b01_eaf84df15b9a: IL6 [serum] + Ab [serum] <=> Ab_IL6 [serum]
   modifiers: Ab_IL6 [serum], Ab [serum], IL6 [serum]
   rate = mw53ffe9e6_beef_45c4_90a5_a79197ed506e * Function_for_mwb1879013_5fcd_490c_8b01_eaf84df15b9a_1(mw1c4bc9c3_52ad_4ef7_bf7f_97b0e2101ead, mw1da111f2_a036_4392_8512_015005bdcbb7, mw53ffe9e6_beef_45c4_90a5_a79197ed506e, mwa09d6284_843e_404e_abbb_052fbb535197, mwf345ed7a_0622_403c_b816_c8749a2c9ded, mwf626e95e_543f_41e4_aad4_c6bf60ab345b)
55. mw30abb016_4300_4f40_a1b3_f865d0a45707: Ab_IL6 [serum] => (nothing)
   modifier: Ab_IL6 [serum]
   rate = mw53ffe9e6_beef_45c4_90a5_a79197ed506e * Function_for_mw30abb016_4300_4f40_a1b3_f865d0a45707(mw1da111f2_a036_4392_8512_015005bdcbb7, mw53ffe9e6_beef_45c4_90a5_a79197ed506e, mwbd1d5bc3_d4b9_4aec_9b86_6f776da20a30)
56. mw14d351b9_623a_48e8_a21c_854411039120: Ab_sR_IL6 [serum] => (nothing)
   modifier: Ab_sR_IL6 [serum]
   rate = mw53ffe9e6_beef_45c4_90a5_a79197ed506e * Function_for_mw14d351b9_623a_48e8_a21c_854411039120(mw53ffe9e6_beef_45c4_90a5_a79197ed506e, mwa2d8dd1c_bb9a_4552_8738_e24671651c1d, mwbd1d5bc3_d4b9_4aec_9b86_6f776da20a30)
57. mwba7f4605_8571_439b_b3ab_eb0b43808db8: Ab [serum] => (nothing)
   modifier: Ab [serum]
   rate = mw53ffe9e6_beef_45c4_90a5_a79197ed506e * Function_for_mwba7f4605_8571_439b_b3ab_eb0b43808db8(mw53ffe9e6_beef_45c4_90a5_a79197ed506e, mwbd1d5bc3_d4b9_4aec_9b86_6f776da20a30, mwf345ed7a_0622_403c_b816_c8749a2c9ded)
58. mw5be6711a_526a_4a58_80c6_d353dcabdf87: Ab_sR_IL6 [gut] => (nothing)
   modifier: Ab_sR_IL6 [gut]
   rate = mwe9501423_9fb4_494b_b5b6_288f3fcb17b5 * Function_for_mw5be6711a_526a_4a58_80c6_d353dcabdf87(mw2f3d48e0_c9c4_4a0e_aca3_9241eb573296, mwbd1d5bc3_d4b9_4aec_9b86_6f776da20a30, mwe9501423_9fb4_494b_b5b6_288f3fcb17b5)
59. mw8b4e96ed_0bcc_4ad6_b560_366e173a6e6b: Ab_IL6 [gut] => (nothing)
   modifier: Ab_IL6 [gut]
   rate = mwe9501423_9fb4_494b_b5b6_288f3fcb17b5 * Function_for_mw8b4e96ed_0bcc_4ad6_b560_366e173a6e6b(mw5d764bb8_5693_4ac8_9557_f65992cc5eb0, mwbd1d5bc3_d4b9_4aec_9b86_6f776da20a30, mwe9501423_9fb4_494b_b5b6_288f3fcb17b5)
60. mwa3cb4a9b_d628_4807_8847_bdcd9b40c7f1: Ab [gut] + IL6 [gut] <=> Ab_IL6 [gut]
   modifiers: IL6 [gut], Ab_IL6 [gut], Ab [gut]
   rate = mwe9501423_9fb4_494b_b5b6_288f3fcb17b5 * Function_for_mwa3cb4a9b_d628_4807_8847_bdcd9b40c7f1_1(mw1c4bc9c3_52ad_4ef7_bf7f_97b0e2101ead, mw2c9b0499_3325_4394_8af3_bbf653a944a0, mw5d764bb8_5693_4ac8_9557_f65992cc5eb0, mwa09d6284_843e_404e_abbb_052fbb535197, mwe9501423_9fb4_494b_b5b6_288f3fcb17b5, mwf7796221_1fea_4274_a93e_c00adbf5778c)
61. mw8fb6c0a7_b05d_4c2a_8866_77eb81f063d1: Ab [liver] + IL6 [liver] <=> Ab_IL6 [liver]
   modifiers: IL6 [liver], Ab [liver], Ab_IL6 [liver]
   rate = mw88ca8d9a_f5cf_41bf_9d9d_fc48f6e1a19e * Function_for_mw8fb6c0a7_b05d_4c2a_8866_77eb81f063d1_1(mw0adf3eb4_a196_4c48_b10d_4e9e9faaf9e1, mw1c4bc9c3_52ad_4ef7_bf7f_97b0e2101ead, mw3667a5e1_02c9_44a0_acb4_b0431faa822d, mw88ca8d9a_f5cf_41bf_9d9d_fc48f6e1a19e, mwa09d6284_843e_404e_abbb_052fbb535197, mwf405687b_7401_44ec_a0d6_4a2b35c13e8a)

This is Dwivedi2014 - Crohns IL6 Disease model - Anti-IL6 Antibody (BioModels BIOMD0000000535).

Organism: Homo sapiens
Publication: PMID 24402116
Annotated as: Reactome REACT_27307.1, DOID:8778, GO:0004915, GO:0007259

Dwivedi2014 - Crohns IL6 Disease model - Anti-IL6 Antibody
This model is comprised of four models:
[BIOMD0000000534] Healthy Volunteer model
[BIOMD0000000535] Crohn's Disease - IL-6 Antibody
[BIOMD0000000536] Crohn's Disease - sgp130FC
[BIOMD0000000537] Crohn's Disease - IL-6Ra Antibody
Possible avenues for Interleukin-6 (IL-6) inhibition in treating Crohn's disease are compared here. Each model refers to separate ligands. The system simulates differential activity of the ligands on the signalling of IL-6. This affects Signal Transducer and Activator of Transcription 3 (STAT3) activity on the production of biomarker C-Reactive Protein (CRP) expression.
Figures referring to this Crohn's Disease model are 4a, 4b, 4c and 5a.
This model is described in the article:
A multiscale model of interleukin-6-mediated immune regulation in Crohn's disease and its application in drug discovery and development.
Dwivedi G, Fitz L, Hegen M, Martin SW, Harrold J, Heatherington A, Li C.
CPT Pharmacometrics Syst Pharmacol 2014; 3: e89
Abstract:
In this study, we have developed a multiscale systems model of interleukin (IL)-6-mediated immune regulation in Crohn's disease, by integrating intracellular signaling with organ-level dynamics of pharmacological markers underlying the disease. This model was linked to a general pharmacokinetic model for therapeutic monoclonal antibodies and used to comparatively study various biotherapeutic strategies targeting IL-6-mediated signaling in Crohn's disease. Our work illustrates techniques to develop mechanistic models of disease biology to study drug-system interaction. Despite a sparse training data set, predictions of the model were qualitatively validated by clinical biomarker data from a pilot trial with tocilizumab. Model-based analysis suggests that strategies targeting IL-6, IL-6R?, or the IL-6/sIL-6R? complex are less effective at suppressing pharmacological markers of Crohn's than dual targeting the IL-6/sIL-6R? complex in addition to IL-6 or IL-6R?. The potential value of multiscale system pharmacology modeling in drug discovery and development is also discussed.CPT: Pharmacometrics & Systems Pharmacology (2014) 3, e89; doi:10.1038/psp.2013.64; advance online publication 8 January 2014. (part 1 of 2)